MNXR152747: acetic ester transport (extracellular)

Reaction: Acetic ester (MNXM729090) [side 1] = Acetic ester (MNXM729090) [side 2]
Mass and charge balanced. Transport between compartments.
Compounds:
- Acetic ester (MNXM729090; seedM:cpd11966), C2H3O2*, charge 0, SMILES [*]OC(C)=O

The same reaction in each source database:
- ModelSEED rxn13214 (acetic ester transport (extracellular); ACESt; acetic ester transport): Acetic ester [inside] = Acetic ester [outside]
